Coproporphyrin III (cpd03418) in ModelSEED biochemistry

formula C36H34N4O8, charge -4, mass 650.0; SMILES CC1=C(CCC(=O)[O-])c2cc3[nH]c(cc4nc(cc5[nH]c(cc1n2)c(CCC(=O)[O-])c5C)C(C)=C4CCC(=O)[O-])c(CCC(=O)[O-])c3C; InChIKey JWFCYWSMNRLXLX-UJJXFSCMSA-J

Synonyms: 3,3',3'',3'''-(3,8,13,17-tetramethylporphyrin-2,7,12,18-tetrayl)tetrapropanoate

KEGG C05770; MetaCyc COPROPORPHYRIN_III; ChEBI 131725; BiGG cpp3

Formed in:
- CoproporphyrinogenIII + A <=> 6 H+ + Coproporphyrin III + AH2 (rxn06613)
- CoproporphyrinogenIII + 3 A <=> Coproporphyrin III + 3 AH2 (rxn11593)
- 3 O2 + CoproporphyrinogenIII <=> 3 H2O2 + Coproporphyrin III (rxn47796, EC 1.3.3.15)
- H2O [inside] + ATP [inside] + Coproporphyrin III [inside] => ADP [inside] + Phosphate [inside] + H+ [inside] + Coproporphyrin III [outside] (rxn56137)
- 3 H2O2 + CoproporphyrinogenIII <=> 6 H2O + Coproporphyrin III (rxn59475)
Consumed in:
- 6 NADPH + Coproporphyrin III => 6 NADP + CoproporphyrinogenIII (rxn35387)
- Coproporphyrin III + Fe+2 <=> 2 H+ + Fe-coproporphyrin III (rxn46036, EC 4.99.1.9)